Organism: Homo sapiens

Regulation collected from pathway and interaction resources:
1. PPP2CA (Serine/threonine-protein phosphatase 2A catalytic subunit alpha isoform) acts on [this gene product] [DEPOD; PMID 1320022]
2. PPP2CB (Serine/threonine-protein phosphatase 2A catalytic subunit beta isoform) acts on [this gene product] [DEPOD; PMID 1320022]
3. Signalling regulators without a cited paper, each activates [this gene product]: FGFR2 [Wang]

Intercellular roles and location: intracellular, receptor

Target: PNCK
Identifier: Q6P2M8
Protein name: Calcium/calmodulin-dependent protein kinase type 1B